MNXR167317: reaction in the MetaNetX namespace

Reaction: (5Z,8Z,11Z,14Z)-eicosatetraenoyl-CoA + 1-dodecanoyl-sn-glycero-3-phosphocholine = 1-dodecanoyl-2-(5Z,8Z,11Z,14Z)-eicosatetraenoyl-sn-glycero-3-phosphocholine + CoA
Mass and charge balanced.
Compounds:
- (5Z,8Z,11Z,14Z)-eicosatetraenoyl-CoA (MNXM1104493; chebi:57368), C41H62N7O17P3S, charge -4, SMILES CCCCC/C=C\C/C=C\C/C=C\C/C=C\CCCC(=O)SCCNC(=O)CCNC(=O)[C@H](O)C(C)(C)COP(=O)([O-])OP(=O)([O-])OC[C@H]1O[C@@H](N2C=NC3=C2N=CN=C3N)[C@H](O)[C@@H]1OP(=O)([O-])[O-]
- 1-dodecanoyl-sn-glycero-3-phosphocholine (MNXM69057; chebi:74966), C20H42NO7P, charge 0, SMILES CCCCCCCCCCCC(=O)OC[C@@H](O)COP(=O)([O-])OCC[N+](C)(C)C
- 1-dodecanoyl-2-(5Z,8Z,11Z,14Z)-eicosatetraenoyl-sn-glycero-3-phosphocholine (MNXM69080; chebi:74967), C40H72NO8P, charge 0, SMILES CCCCC/C=C\C/C=C\C/C=C\C/C=C\CCCC(=O)O[C@H](COC(=O)CCCCCCCCCCC)COP(=O)([O-])OCC[N+](C)(C)C
- CoA (MNXM727276; chebi:57287), C21H32N7O16P3S, charge -4, SMILES CC(C)(COP(=O)([O-])OP(=O)([O-])OC[C@H]1O[C@@H](N2C=NC3=C2N=CN=C3N)[C@H](O)[C@@H]1OP(=O)([O-])[O-])[C@@H](O)C(=O)NCCC(=O)NCCS

The same reaction in each source database:
- Rhea 37483: 1-dodecanoyl-sn-glycero-3-phosphocholine + (5Z,8Z,11Z,14Z)-eicosatetraenoyl-CoA = 1-dodecanoyl-2-(5Z,8Z,11Z,14Z)-eicosatetraenoyl-sn-glycero-3-phosphocholine + CoA
